MNXR169732: D-tagatose 6-phosphate 4-epimerase

Reaction: keto-D-tagatose 6-phosphate (MNXM59036) = keto-D-fructose 6-phosphate (MNXM89629)
Mass and charge balanced.
Compounds:
- keto-D-tagatose 6-phosphate (MNXM59036; chebi:134283), C6H11O9P, charge -2, SMILES O=C(CO)[C@@H](O)[C@@H](O)[C@H](O)COP(=O)([O-])[O-]
- keto-D-fructose 6-phosphate (MNXM89629; chebi:57579), C6H11O9P, charge -2, SMILES O=C(CO)[C@@H](O)[C@H](O)[C@H](O)COP(=O)([O-])[O-]
EC numbers: 5.1.3.40 (D-tagatose 6-phosphate 4-epimerase)

The same reaction in each source database:
- MetaCyc RXN-18477: keto-D-tagatose 6-phosphate <=> keto-D-fructose 6-phosphate
- Rhea 51712: keto-D-tagatose 6-phosphate = keto-D-fructose 6-phosphate
- ModelSEED rxn47827: keto-D-tagatose 6-phosphate = CPD-15709
